Resomelagon acetate (USAN)
KEGG drug D13178

Properties
- Formula: C14H14N6O2. C2H4O2
- Exact mass: 358.1390
- Mol weight: 358.35

Efficacy
- Anti-inflammatory, Melanocortin receptor biased agonist

Targets
- MC1R
- MC3R

Pathways of the targets
- Neuroactive ligand-receptor interaction (hsa04080)
- Hormone signaling (hsa04081)

Classification
- Target-based classification of drugs > G Protein-coupled receptors > Rhodopsin family > Melanocortin > MC1R
- Target-based classification of drugs > G Protein-coupled receptors > Rhodopsin family > Melanocortin > MC3R

Comment
- Treatment of rheumatoid arthritis
- Chemical structure group: DG03362

Cross-references
- CAS: 1809420-72-1
- PubChem: 519518028
